Reaction: UDP (MNXM1102130) + Sucrose 6'-phosphate (MNXM725923) = beta-D-fructose 6-phosphate (MNXM1107898) + UDP-D-glucose (MNXM739642)
Not balanced or not checked.
Compounds:
- UDP (MNXM1102130; keggG:G10619)
- Sucrose 6'-phosphate (MNXM725923; keggG:G10508)
- beta-D-fructose 6-phosphate (MNXM1107898; chebi:57634), C6H11O9P, charge -2, SMILES O=P([O-])([O-])OC[C@H]1O[C@](O)(CO)[C@@H](O)[C@@H]1O
- UDP-D-glucose (MNXM739642; keggG:G10608)

The same reaction in each source database:
- KEGG: UDP-D-glucose + D-Fructose 6-phosphate <=> UDP + Sucrose 6'-phosphate

Names: UDP-glucose:D-fructose-6-phosphate 2-alpha-D-glucosyltransferase; sucrose-phosphate synthase
EC numbers: 2.4.1.14 (sucrose-phosphate synthase)
Source identifiers: KEGG R06073
MetaNetX MNXR152278
